Caption: The insulin signaling pathway in normal and AD conditions. A Under physiological conditions, the PI3K/Akt signaling axis is activated upon interaction of insulin (Ins.) to insulin receptor (Ins. R) and phosphorylation of IRS-1. It not only prevents the activity of GSK-3β which in turn inhibits Tau phosphorylation but also alters the balance ratio between pro- and anti-apoptosis-related genes in favor of cell survival. B In AD, Aβ oligomers cause elimination of Ins. R from the surface of the neuron and reorganize them to the cell bodies. Aβ-derived diffusible ligands (ADDLs) also cause downregulation of Ins. R. The abatement in brain insulin signaling rises the activity of GSK-3β, which escalates aberrant Tau phosphorylation. On the other hand, Aβ oligomers can directly hinder the PI3K activity which consequently decreases the expression level of Akt that leads to upregulation of pro-apoptotic genes coupled with the downregulation of anti-apoptotic genes, an event which eventually gives rise to caspase-3-dependent neuron cell death and neurodegeneration
Paper: The PI3K/Akt signaling axis in Alzheimer’s disease: a valuable target to stimulate or suppress?. Elham Razani, et al. Cell Stress Chaperones. 2021 Nov;26(6):871-887. PMC8578535, F2
Pathway figure: PI3K/Akt signaling axis in Alzheimer’s disease: a valuable target to stimulate or suppress?
